pyruvate decarboxylation to acetyl CoA

Organism: Saccharomyces cerevisiae S288C
Source: YeastCyc 27.5

Reactions in order:
1. coenzyme A + a [pyruvate dehydrogenase E2 protein] N6-S-acetyldihydrolipoyl-L-lysine => acetyl-CoA + a [pyruvate dehydrogenase E2 protein] N6-dihydrolipoyl-L-lysine (EC 2.3.1.12; RXN0-1133)
   enzyme: enzyme-dihydrolipoyllysine acetyltransferase, encoded by LAT1 (YNL071W)
   follows step 3
2. a [pyruvate dehydrogenase E2 protein] N6-dihydrolipoyl-L-lysine + NAD+ => a [pyruvate dehydrogenase E2 protein] N6-lipoyl-L-lysine + NADH + H+ (EC 1.8.1.4; RXN0-1132)
   enzyme: dihydrolipoamide dehydrogenase, encoded by LPD1 (YFL018C)
3. pyruvate + a [pyruvate dehydrogenase E2 protein] N6-lipoyl-L-lysine + H+ => a [pyruvate dehydrogenase E2 protein] N6-S-acetyldihydrolipoyl-L-lysine + CO2 (EC 1.2.4.1; RXN0-1134)
   enzyme: pyruvate dehydrogenase, encoded by PDB1 (YBR221C) + PDA1 (YER178W); evidence: PMID 9123965

Genes (4): LAT1, LPD1, PDB1, PDA1

Identifier: PYRUVDEHYD-PWY
Synonyms: pyruvate dehydrogenase complex; acetyl-CoA biosynthesis I (pyruvate dehydrogenase complex); pyruvic acid decarboxylation to acetyl CoA
Pathway class: Acetyl-CoA Biosynthesis; Carboxylic Acid Degradation
Evidence: computational, experimental
References: PMID 9123965

Summary:
General Background

2-oxo acid dehydrogenase complexes convert 2-oxo acids to the corresponding acyl-CoA derivatives and produce NADH and CO2 in an irreversible reaction. Five members of this family are known at present, including the pyruvate dehydrogenase complex (PDHC - this pathway), the 2-oxoglutarate dehydrogenase complex (OGDHC), the branched-chain α-keto acid dehydrogenase complex (BCDHC), the glycine cleavage complex (GDHC), and the acetoin dehydrogenase complex (ADHC). They all function at strategic points in (usually aerobic) catabolic pathways and are subject to stringent control [PMID 9655933].

With the exception of GDHC, the 2-oxo acid dehydrogenase complexes share a common structure. They consist of three main components, namely a 2-oxo acid dehydrogenase (E1), a dihydrolipoamide acyltransferase (E2), and dihydrolipoamide dehydrogenase (E3). In Gram-positive bacteria and mitochondria, the E1 component is a heterodimer composed of two subunits, while in Gram-negative bacteria it is made of a single type of subunit.

In all cases described so far, many copies of each subunit assemble to form the full complex. For example, the Escherichia coli pyruvate dehydrogenase comprises 24, 24, and 12 units of the E1, E2, and E3 components, respectively. The core of the complex is made of either 24 (Gram-negative bacteria) or 60 (mitochondria) E2 units, which contain the lipoyl active site in the form of lipoyllysine, as well as binding sites for the other two subunits. E1, which contains a thiamine diphosphate cofactor, catalyzes the binding of the 2-oxo acid to the lipoyl group of E2, which then transfers an acyl group (the nature of the acyl group depends on the particular enzyme) to coenzyme A, forming an acyl-CoA. During this transfer, the lipoyl group is reduced to dihydrolipoyl. E3 then transfers the protons to NAD, forming NADH and restoring the dihydrolipoyllysine group back to lipoyllysine.

Cryoelectron microscopy of PDHC from Geobacillus stearothermophilus [PMID 12411477] and ox kidney [PMID 11752427] has revealed that the E2 inner core is surrounded by an outer shell of E1 and E3 components, with the lipoyl domains confined to the annular space between them where they must make successive journeys between the three types of active sites (E1-E3), which are physically far apart [PMID 12795594].

About This Pathway

In the pathway illustrated here, pyruvate is converted to acetyl-CoA and CO2, a key reaction of central metabolism, which links the substrate-level phosphorylation pathway glycolysis (which ends with the generation of pyruvate) to the TCA cycle, which accepts the input of acetyl-CoA.

The pyruvate dehydrogenase, which in Escherichia coli consists of 24 E1 subunits, 24 E2 subunits, and 12 E3 subunits, catalyzes three reactions that constitute a cycle. The three reactions can be summarized by the reaction

pyruvate + coenzyme A + NAD+ => acetyl-CoA + CO2 + NADH.

During aerobic growth of Escherichia coli the cycle is an essential source of acetyl-CoA to feed the TCA cycle I (prokaryotic) and thereby to satisfy the cellular requirements for the precursor metabolites it forms. Mutant strains defective in the complex require an exogenous source of acetate during aerobic growth, but not under anaerobic conditions,since during anaerobic growth pyruvate formate lyase generates acetyl-CoA from pyruvate. Mutant strains lacking pyruvate formate lyase have the reverse phenotype.

In some strains of Mycoplasma pneumoniae the multienzyme complex reaction is part of an alternate path from phosphoenolpyruvate to oxaloacetate [PMID 8948633, 9439886, 3141576].

Plants have two forms of pyruvate dehydrogenase complex, one in the plastid and the other in the mitochondrion. The two complexes have distinct physiological roles. The plastid pyruvate dehydrogenase complex provides the main acetyl-CoA source for de novo fatty acid biosynthesis (fatty acid biosynthesis initiation (type II)). The mitochondrial complex provides acetyl-CoA for the TCA cycle I (prokaryotic) cycle and NADH for oxidative phosphorylation. Both complexes are feedback inhibited by acetyl-CoA and NADH. However the two complexes differ in other aspects of enzyme characteristics. The mitochondrial complex but not the plastid one is regulated by phosphorylation. The plastid complex requires higher Mg2+ concentration and more alkaline pH for maximal enzyme activity [PMID 12631264].

The yeast pyruvate dehydrogenase complex is encoded by five genes. It consists of the pyruvate dehydrogenase component (comprising two types of subunits - the E1α subunit PDA1 and the E1β subunit PDB1, dihydrolipoyllysine-residue acetyltransferase (E2 subunit, LAT1), dihydrolipoyl dehydrogenase (E3 subunit, LPD1), and a fifth subunit (protein X, PDX1) which links LAT1 to LPD1.
